Applications of the class II lanthipeptide protease LicP for sequence-specific, traceless peptide bond cleavage
Applications of the class II lanthipeptide protease LicP for sequence-specific, traceless peptide bond cleavage †Electronic supplementary information (ESI) available: Molecular biology procedures, protein expression and purifications, procedures for enzyme assays, supplementary figures and tables. See DOI: 10.1039/c5sc02329g . Weixin Tang, et al. Chem Sci. 2015 Nov 1;6(11):6270-6279. PMC6054071, F1

. Biosynthesis of class II lanthipeptides. (A) Biosynthetic pathway of class II lanthipeptides with lichenicidin β (Licβ) shown as an example. The precursor peptide LicA2 is dehydrated and cyclized by the class II lanthipeptide synthetase LicM2. Then, the leader peptide is removed in a two-step process by LicT and LicP (see Fig. S1). Also shown is the structure of the α component that together with Licβ makes up the two-component lantibiotic lichenicidin. Obu, 2-oxobutyryl group resulting from hydrolysis of an N-terminal Dhb; Abu, α-aminobutyric acid. (B) Dehydration and cyclization reactions that take place during the lanthipeptide post-translational modification process. For the sequence of the leader peptide, see Fig. S1. .
